Smallbone2013 - Glycolysis in S.cerevisiae - Iteration 02 (BioModels MODEL1303260002)

Organism: Saccharomyces cerevisiae

Smallbone2013 - Glycolysis in S.cerevisiae - Iteration 02
This model is described in the article:
A model of yeast glycolysis based on a consistent kinetic characterization of all its enzymes
Kieran Smallbone, Hanan L. Messiha, Kathleen M. Carroll, Catherine L. Winder, Naglis Malys, Warwick B. Dunn, Ettore Murabito, Neil Swainston, Joseph O. Dada, Farid Khan, Pınar Pir, Evangelos Simeonidis, Irena Spasić, Jill Wishart, Dieter Weichart, Neil W. Hayes, Daniel Jameson, David S. Broomhead, Stephen G. Oliver, Simon J. Gaskell, John E.G. McCarthy, Norman W. Paton, Hans V. Westerhoff, Douglas B. Kell, Pedro Mendes
FEBS Letters (in press)
Abstract:
We present an experimental and computational pipeline for the generation of kinetic models of metabolism, and demonstrate its application to glycolysis in Saccharomyces cerevisiae. Starting from an approximate mathematical model, we employ a “cycle of knowledge” strategy, identifying the steps with most control over flux. Kinetic parameters of the individual isoenzymes within these steps are measured experimentally under a standardised set of conditions. Experimental strategies are applied to establish a set of in vivo concentrations for isoenzymes and metabolites. The data are integrated into a mathematical model that is used to predict a new set of metabolite concentrations and reevaluate the control properties of the system. This bottom-up modelling study reveals that control over the metabolic network most directly involved in yeast glycolysis is more widely distributed than previously thought.

Compartments: cell (size 1) GO:0005829; extracellular (size 1) GO:0005576

Species
- ADP [cell]: initial 1.29; CHEBI:16761; KEGG C00008
- ATP [cell]: initial 4.29; CHEBI:15422; KEGG C00002
- acetaldehyde [cell]: symbol AcAld; initial 0.178141; CHEBI:15343; KEGG C00084
- 1,3-bisphosphoglycerate [cell]: symbol BPG; initial 0.000736873; CHEBI:16001; KEGG C00236
- dihydroxyacetone phosphate [cell]: symbol DHAP; initial 0.290344; CHEBI:16108; KEGG C00111
- fructose 1,6-bisphosphate [cell]: symbol F16bP; initial 1.1458; CHEBI:28013; KEGG C05378
- fructose 6-phosphate [cell]: symbol F6P; initial 0.0588603; CHEBI:16084; KEGG C05345
- glucose 6-phosphate [cell]: symbol G6P; initial 0.193121; CHEBI:17665; KEGG C00668
- glyceraldehyde 3-phosphate [cell]: symbol GAP; initial 0.0789728; CHEBI:29052; KEGG C00118
- glucose [cell]: symbol GLC; initial 1.57; CHEBI:4167; KEGG C00031
- NAD [cell]: initial 1.50329; CHEBI:15846; KEGG C00003
- 2-phosphoglycerate [cell]: symbol P2G; initial 0.0169345; CHEBI:17835; KEGG C00631
- 3-phosphoglycerate [cell]: symbol P3G; initial 0.117456; CHEBI:17794; KEGG C00197
- phosphoenolpyruvate [cell]: symbol PEP; initial 0.152501; CHEBI:18021; KEGG C00074
- pyruvate [cell]: symbol PYR; initial 0.527118; CHEBI:15361; KEGG C00022
- AMP [cell]: initial 0.44; fixed; CHEBI:16027; KEGG C00020
- NADH [cell]: initial 0.0867097; fixed; CHEBI:16908; KEGG C00004
- ethanol [cell]: symbol EtOH; initial 55.4726; fixed; CHEBI:16236; KEGG C00469
- fructose 2,6-bisphosphate [cell]: symbol F26bP; initial 0.003; fixed; CHEBI:28602; KEGG C00665
- glucose [extracellular]: symbol GLCx; initial 74; fixed; CHEBI:4167; KEGG C00031
- glycerol [cell]: symbol GLY; initial 0.15; fixed; CHEBI:17754; KEGG C00116
- succinate [cell]: symbol SUC; initial 0; fixed; CHEBI:30031; KEGG C00042
- trehalose [cell]: symbol TRH; initial 0.00384697; fixed; CHEBI:16551; KEGG C01083
- glycogen [cell]: initial 0; fixed; CHEBI:28087; KEGG C00182
- ADH1 [cell]: initial 0.0409771; fixed
- ADH5 [cell]: initial 0.0010625; fixed
- CDC19 [cell]: initial 0.512098; fixed
- ENO1 [cell]: initial 0.171593; fixed
- ENO2 [cell]: initial 0.493612; fixed
- FBA1 [cell]: initial 0.0367018; fixed
- GLK1 [cell]: initial 0.0112717; fixed
- GPM1 [cell]: initial 0.1825; fixed
- HXK1 [cell]: initial 0.00419519; fixed
- HXK2 [cell]: initial 0.0153328; fixed
- PDC1 [cell]: initial 0.266953; fixed
- PDC5 [cell]: initial 0.00308869; fixed
- PDC6 [cell]: initial 0.00163522; fixed
- PFK1 [cell]: initial 0.0116963; fixed
- PFK2 [cell]: initial 0.00975916; fixed
- PGI1 [cell]: initial 0.0345727; fixed
- PGK1 [cell]: initial 0.0644142; fixed
- PYK2 [cell]: initial 0.00151748; fixed
- TDH1 [cell]: initial 0.0877162; fixed
- TDH2 [cell]: initial 0; fixed
- TDH3 [cell]: initial 1.0511; fixed
- TPI1 [cell]: initial 0.0735895; fixed

Reactions
1. alcohol dehydrogenase (biochemical reaction): acetaldehyde [cell] + NADH [cell] <=> ethanol [cell] + NAD [cell]
   modifiers: ADH1 [cell], ADH5 [cell], acetaldehyde [cell], NADH [cell], ethanol [cell], NAD [cell]
   rate = cell * rmm_bb(AcAld, NADH, EtOH, NAD, Vmax, Kacald, Kiacald, Knadh, Kinadh, Ketoh, Kietoh, Knad, Kinad, Keq)
   with Vmax = 111.335 mM per second, Ketoh = 17 mM, Kinad = 0.92 mM, Keq = 14492.8, Knad = 0.17 mM, Knadh = 0.11 mM, Kinadh = 0.031 mM, Kacald = 1.11 mM, Kiacald = 1.1 mM, Kietoh = 90 mM
   KEGG R00754, EC 1.1.1.1, GO:0004022
2. adenylate kinase (biochemical reaction): 2 ADP [cell] <=> ATP [cell] + AMP [cell]
   modifiers: ADP [cell], AMP [cell], ATP [cell]
   rate = cell * rma(ADP * ADP, AMP * ATP, k, Keq)
   with k = 0.75 per mM per second, Keq = 0.45
   EC 2.7.4.3, GO:0004017, KEGG R00127
3. ATPase (biochemical reaction): ATP [cell] => ADP [cell]
   modifier: ATP [cell]
   rate = cell * ima(ATP, k)
   with k = 0.658333 per second
   GO:0016887
4. enolase (biochemical reaction): 2-phosphoglycerate [cell] <=> phosphoenolpyruvate [cell]
   modifiers: ENO1 [cell], ENO2 [cell], 2-phosphoglycerate [cell], phosphoenolpyruvate [cell]
   rate = cell * rmm1(P2G, PEP, Vmax, Kp2g, Kpep, Keq)
   with Vmax = 3.36 mM per second, Kp2g = 0.04 mM, Keq = 6.7, Kpep = 0.5 mM
   KEGG R00658, EC 4.2.1.11, GO:0004634
5. fructosebisphosphate aldolase (biochemical reaction): fructose 1,6-bisphosphate [cell] <=> dihydroxyacetone phosphate [cell] + glyceraldehyde 3-phosphate [cell]
   modifiers: FBA1 [cell], fructose 1,6-bisphosphate [cell], dihydroxyacetone phosphate [cell], glyceraldehyde 3-phosphate [cell]
   rate = cell * rmm_ub(F16bP, DHAP, GAP, Vmax, Kf16bp, Kdhap, Kgap, Kigap, Keq)
   with Vmax = 1.57817 mM per second, Kf16bp = 0.3 mM, Keq = 0.069 mM, Kdhap = 2 mM, Kgap = 2.4 mM, Kigap = 10 mM
   KEGG R01068, EC 4.1.2.13, GO:0004332
6. phosphoglyceromutase (biochemical reaction): 3-phosphoglycerate [cell] <=> 2-phosphoglycerate [cell]
   modifiers: GPM1 [cell], 3-phosphoglycerate [cell], 2-phosphoglycerate [cell]
   rate = cell * rmm1(P3G, P2G, Vmax, Kp3g, Kp2g, Keq)
   with Vmax = 43.0833 mM per second, Kp3g = 1.2 mM, Keq = 0.19, Kp2g = 0.08 mM
   EC 5.4.2.1, GO:0004619, KEGG R01518
7. hexokinase [GLK1] (biochemical reaction): glucose [cell] + ATP [cell] <=> glucose 6-phosphate [cell] + ADP [cell]
   modifiers: GLK1 [cell] (raises the rate), glucose [cell], ATP [cell], glucose 6-phosphate [cell], ADP [cell]
   rate = cell * rmm2(GLC, ATP, G6P, ADP, GLK1 * kcat, Kglc, Katp, Kg6p, Kadp, Keq_HXK)
   with kcat = 0.0721 per second, Kglc = 0.0106 mM, Katp = 0.865 mM, Kg6p = 30 mM, Kadp = 0.23 mM
   KEGG R02848, EC 2.7.1.1, GO:0004396
8. hexokinase [HXK1] (biochemical reaction): glucose [cell] + ATP [cell] <=> glucose 6-phosphate [cell] + ADP [cell]
   modifiers: HXK1 [cell] (raises the rate), glucose [cell], ATP [cell], glucose 6-phosphate [cell], ADP [cell]
   rate = cell * rmm2(GLC, ATP, G6P, ADP, HXK1 * kcat, Kglc, Katp, Kg6p, Kadp, Keq_HXK)
   with kcat = 10.2 per second, Kglc = 0.15 mM, Katp = 0.293 mM, Kg6p = 30 mM, Kadp = 0.23 mM
   KEGG R02848, EC 2.7.1.1, GO:0004396
9. hexokinase [HXK2] (biochemical reaction): glucose [cell] + ATP [cell] <=> glucose 6-phosphate [cell] + ADP [cell]
   modifiers: HXK2 [cell] (raises the rate), glucose [cell], ATP [cell], glucose 6-phosphate [cell], ADP [cell]
   rate = cell * rmm2(GLC, ATP, G6P, ADP, HXK2 * kcat, Kglc, Katp, Kg6p, Kadp, Keq_HXK)
   with kcat = 63.1 per second, Kglc = 0.2 mM, Katp = 0.195 mM, Kg6p = 30 mM, Kadp = 0.23 mM
   KEGG R02848, EC 2.7.1.1, GO:0004396
10. pyruvate decarboxylase (biochemical reaction): pyruvate [cell] => acetaldehyde [cell]
   modifiers: PDC1 [cell], PDC5 [cell], PDC6 [cell], pyruvate [cell]
   rate = cell * hill(PYR, Vmax, Kpyr, nH)
   with Vmax = 14.2967 mM per second, Kpyr = 4.33 mM, nH = 1.9
   KEGG R00636, EC 4.1.1.1, GO:0004737
11. phosphofructokinase (biochemical reaction): ATP [cell] + fructose 6-phosphate [cell] => ADP [cell] + fructose 1,6-bisphosphate [cell]
   modifiers: AMP [cell] (raises the rate), fructose 2,6-bisphosphate [cell] (raises the rate), PFK1 [cell], PFK2 [cell], fructose 6-phosphate [cell], ATP [cell], fructose 1,6-bisphosphate [cell], ADP [cell]
   rate = cell * pfk_keq(F6P, ATP, F16bP, ADP, AMP, F26bP, Vmax, gR, Kf6p, Katp, L0, Ciatp, Kiatp, Camp, Kamp, Cf26, Kf26, Cf16, Kf16, Catp, Kadp, Keq)
   with Vmax = 1.83333 mM per second, gR = 5.12, Kf6p = 0.1 mM, Katp = 0.71 mM, L0 = 0.66, Ciatp = 100, Kiatp = 0.65 mM, Camp = 0.0845, Kamp = 0.0995 mM, Cf26 = 0.0174, Kf26 = 0.000682 mM, Cf16 = 0.397, Kf16 = 0.111 mM, Catp = 3, Kadp = 1 mM, Keq = 800
   EC 2.7.1.11, GO:0003872, KEGG R00756
12. phosphoglucose isomerase (biochemical reaction): glucose 6-phosphate [cell] <=> fructose 6-phosphate [cell]
   modifiers: PGI1 [cell], glucose 6-phosphate [cell], fructose 6-phosphate [cell]
   rate = cell * rmm1(G6P, F6P, Vmax, Kg6p, Kf6p, Keq)
   with Vmax = 17.6 mM per second, Kg6p = 1.4 mM, Keq = 0.29, Kf6p = 0.3 mM
   KEGG R00771, EC 5.3.1.9, GO:0004347
13. 3-phosphoglycerate kinase (biochemical reaction): ADP [cell] + 1,3-bisphosphoglycerate [cell] <=> ATP [cell] + 3-phosphoglycerate [cell]
   modifiers: PGK1 [cell], 1,3-bisphosphoglycerate [cell], ADP [cell], 3-phosphoglycerate [cell], ATP [cell]
   rate = cell * rmm2(BPG, ADP, P3G, ATP, Vmax, Kbpg, Kadp, Kp3g, Katp, Keq)
   with Vmax = 259.22 mM per second, Keq = 3200, Kp3g = 0.53 mM, Katp = 0.3 mM, Kbpg = 0.003 mM, Kadp = 0.2 mM
   KEGG R01512, EC 2.7.2.3, GO:0004618
14. pyruvate kinase (biochemical reaction): ADP [cell] + phosphoenolpyruvate [cell] <=> ATP [cell] + pyruvate [cell]
   modifiers: CDC19 [cell], PYK2 [cell], phosphoenolpyruvate [cell], ADP [cell], pyruvate [cell], ATP [cell]
   rate = cell * rmm2(PEP, ADP, PYR, ATP, Vmax, Kpep, Kadp, Kpyr, Katp, Keq)
   with Vmax = 16.6667 mM per second, Kpep = 0.14 mM, Kadp = 0.53 mM, Keq = 6500, Kpyr = 21 mM, Katp = 1.5 mM
   KEGG R00200, EC 2.7.1.40, GO:0004743
15. glyceraldehyde phosphate dehydrogenase (biochemical reaction): glyceraldehyde 3-phosphate [cell] + NAD [cell] <=> 1,3-bisphosphoglycerate [cell] + NADH [cell]
   modifiers: TDH1 [cell], TDH2 [cell], TDH3 [cell], glyceraldehyde 3-phosphate [cell], NAD [cell], 1,3-bisphosphoglycerate [cell], NADH [cell]
   rate = cell * rmm2(GAP, NAD, BPG, NADH, Vmax, Kgap, Knad, Kbpg, Knadh, Keq)
   with Vmax = 19.2 mM per second, Kgap = 0.21 mM, Knad = 0.09 mM, Kbpg = 0.0098 mM, Knadh = 0.06 mM, Keq = 0.00533413
   KEGG R01061, EC 1.2.1.12, GO:0004365
16. triosephosphate isomerase (biochemical reaction): dihydroxyacetone phosphate [cell] <=> glyceraldehyde 3-phosphate [cell]
   modifiers: TPI1 [cell], dihydroxyacetone phosphate [cell], glyceraldehyde 3-phosphate [cell]
   rate = cell * rma(DHAP, GAP, k, Keq)
   with k = 7500 per second, Keq = 0.045
   KEGG R01015, EC 5.3.1.1, GO:0004807
17. glycerol branch (biochemical reaction): dihydroxyacetone phosphate [cell] + NADH [cell] => NAD [cell] + glycerol [cell]
   modifiers: dihydroxyacetone phosphate [cell], NADH [cell], glycerol [cell], NAD [cell]
   rate = cell * rmm2(DHAP, NADH, GLY, NAD, Vmax, Kdhap, Knadh, Kgly, Knad, Keq)
   with Vmax = 0.785167 mM per second, Kdhap = 0.4 mM, Knadh = 0.023 mM, Keq = 4300, Kgly = 1 mM, Knad = 0.93 mM
   KEGG R00842, KEGG R07298, EC 3.1.3.21, EC 1.1.1.8, GO:0006114
18. glycogen branch (biochemical reaction): ATP [cell] + glucose 6-phosphate [cell] => ADP [cell] + glycogen [cell]
   modifiers: ATP [cell], glucose 6-phosphate [cell]
   rate = cell * ima(ATP * G6P, k)
   with k = 0.0148042 per mM per second
   GO:0005978
19. succinate branch (biochemical reaction): 3 NAD [cell] + 2 acetaldehyde [cell] => 3 NADH [cell] + succinate [cell]
   modifiers: acetaldehyde [cell], NAD [cell]
   rate = cell * ima(AcAld * NAD, k)
   with k = 0.237257 per mM per second
   GO:0006105
20. trehalose branch (biochemical reaction): ATP [cell] + 2 glucose 6-phosphate [cell] => ADP [cell] + trehalose [cell]
   modifiers: ATP [cell], glucose 6-phosphate [cell]
   rate = cell * ima(ATP * G6P, k)
   with k = 0.0059217 per mM per second
   GO:0005992
21. glucose transport (transport): glucose [extracellular] <=> glucose [cell]
   modifiers: glucose [extracellular], glucose [cell]
   rate = cell * fd(GLCx, GLC, Vmax, Kglc, Ki)
   with Vmax = 3.35 mM per second, Kglc = 0.9 mM, Ki = 0.91
   GO:0015758

Rules and equations
- AMP = max(sum_AXP - ATP - ADP, 0)
- NADH = max(sum_NAD - NAD, 0)
- energy_charge = (ATP + ADP / 2) / sum_AXP
- fit_conc = sqrt(((1 - DHAP * volume * NA / 3496987)^2 + (1 - F16bP * volume * NA / 13800392)^2 + (1 - F6P * volume * NA / 708930)^2 + (1 - G6P * volume * NA / 2326001)^2 + (1 - GAP * volume * NA / 951170)^2 + (1 - GLC * volume * NA / 18909525)^2 + (1 - PEP * volume * NA / 1836769)^2 + (1 - PYR * volume * NA / 6348755)^2 + (1 - sum_PXG * volume * NA / 1618640)^2) / 9)
- sum_PXG = P2G + P3G

Functions
- fd(S, P, V, K, Ki) = V * (S - P) / K / (1 + S / K + P / K + Ki * S / K * P / K)
- rmm2(S1, S2, P1, P2, V, KS1, KS2, KP1, KP2, Keq) = V * (S1 * S2 / (KS1 * KS2) - P1 * P2 / (KS1 * KS2 * Keq)) / ((1 + S1 / KS1 + P1 / KP1) * (1 + S2 / KS2 + P2 / KP2))
- rmm1(S, P, V, KS, KP, Keq) = V * (S / KS - P / (KS * Keq)) / (1 + S / KS + P / KP)
- rmm_ub(S, P1, P2, V, KS, KP1, KP2, KiP2, Keq) = V * (S / KS - P1 * P2 / (KS * Keq)) / (1 + S / KS + P1 / KP1 + P2 / KP2 + S * P2 / (KS * KiP2) + P1 * P2 / (KP1 * KP2))
- rma(S, P, k, Keq) = k * (S - P / Keq)
- hill(S, Vmax, KS, nH) = Vmax * (S / KS)^nH / (1 + (S / KS)^nH)
- rmm_bb(S1, S2, P1, P2, V, KS1, KiS1, KS2, KiS2, KP1, KiP1, KP2, KiP2, Keq) = V * (S1 * S2 / (KS1 * KiS2) - P1 * P2 / (KS1 * KiS2 * Keq)) / (1 + S2 / KiS2 + S1 * KS2 / (KiS2 * KS1) + P1 * KP2 / (KiP2 * KP1) + P2 / KiP2 + S1 * S2 / (KiS2 * KS1) + S2 * P1 * KP2 / (KiS2 * KiP2 * KP1) + S1 * P2 * KS2 / (KiS2 * KiP2 * KS1) + P1 * P2 / (KP1 * KiP2) + S1 * S2 * P1 / (KiS2 * KiP1 * KS1) + S1 * P1 * P2 / (KiS1 * KiP2 * KP1))
- ima(S, k) = k * S
- pfk_keq(F6P, ATP, F16bP, ADP, AMP, F26bP, Vmax, gR, Kf6p, Katp, L0, Ciatp, Kiatp, Camp, Kamp, Cf26, Kf26, Cf16, Kf16, Catp, Kadp, Keq) = Vmax * gR * F6P / Kf6p * ATP / Katp * (1 - F16bP * ADP / (F6P * ATP) / Keq) * (1 + F6P / Kf6p + ATP / Katp + gR * F6P / Kf6p * ATP / Katp + F16bP / Kf16 + ADP / Kadp + gR * F16bP / Kf16 * ADP / Kadp) / ((1 + F6P / Kf6p + ATP / Katp + gR * F6P / Kf6p * ATP / Katp + F16bP / Kf16 + ADP / Kadp + gR * F16bP / Kf16 * ADP / Kadp)^2 + L0 * ((1 + Ciatp * ATP / Kiatp) / (1 + ATP / Kiatp))^2 * ((1 + Camp * AMP / Kamp) / (1 + AMP / Kamp))^2 * ((1 + Cf26 * F26bP / Kf26 + Cf16 * F16bP / Kf16) / (1 + F26bP / Kf26 + F16bP / Kf16))^2 * (1 + Catp * ATP / Katp)^2)
- max(a, b) = (a + b + abs(a - b)) / 2

Parameters
Keq_HXK = 2000; NA (Avogadro constant) = 6.02214e+20 per mmol; sum_AXP = 6.02 mM; sum_NAD = 1.59 mM; volume = 2e-14 litre

Initial assignments
- ADH1 = 493540 / volume / NA
- ADH5 = 12797 / volume / NA
- CDC19 = 6167846 / volume / NA
- DHAP = 3496987 / volume / NA
- EtOH = 668127260 / volume / NA
- ENO1 = 2066714 / volume / NA
- ENO2 = 5945196 / volume / NA
- F16bP = 13800392 / volume / NA
- F6P = 708930 / volume / NA
- FBA1 = 442047 / volume / NA
- G6P = 2326001 / volume / NA
- GAP = 951170 / volume / NA
- GLC = 18909525 / volume / NA
- GPM1 = 2198082 / volume / NA
- GLK1 = 135760 / volume / NA
- HXK1 = 50528 / volume / NA
- HXK2 = 184673 / volume / NA
- PEP = 1836769 / volume / NA
- PYR = 6348755 / volume / NA
- PDC1 = 3215253 / volume / NA
- PDC5 = 37201 / volume / NA
- PDC6 = 19695 / volume / NA
- PFK1 = 140873 / volume / NA
- PFK2 = 117542 / volume / NA
- PGI1 = 416403 / volume / NA
- PGK1 = 775823 / volume / NA
- PYK2 = 18277 / volume / NA
- TRH = 46334 / volume / NA
- TDH1 = 1056478 / volume / NA
- TDH3 = 12659757 / volume / NA
- TPI1 = 886332 / volume / NA